Type: synthetic organic

Targets:
1. mechanistic target of rapamycin kinase [MTOR] (inhibitor, inhibition; pIC50 6.3; human)
2. phosphatidylinositol-4,5-bisphosphate 3-kinase catalytic subunit alpha [PIK3CA] (inhibitor, inhibition; pIC50 6.3; human)
3. phosphatidylinositol-4,5-bisphosphate 3-kinase catalytic subunit beta [PIK3CB] (inhibitor, inhibition; pIC50 6.3-6.7; human)
4. phosphatidylinositol-4,5-bisphosphate 3-kinase catalytic subunit delta [PIK3CD] (inhibitor, inhibition; pIC50 7.0; human)
5. phosphatidylinositol-4,5-bisphosphate 3-kinase catalytic subunit gamma [PIK3CG] (inhibitor, inhibition; pIC50 6.3; human)

Ligand: zandelisib